Technical Variations in Low-Input RNA-seq Methodologies
Technical Variations in Low-Input RNA-seq Methodologies. Vipul Bhargava, et al. Sci Rep. 2014;4:3678. PMC3890974, F1

Mouse ESCs were differentiated in serum free conditions for four days. At day 2 of differentiation, embroid bodies were dispersed and Activin A was added to the culture media to stimulate Activin A/TGFβ signaling pathway. Cells were harvested at day 4 from serum free media control (SFM) and Activin A containing well (AA100) and mRNA was isolated. The mRNA was later subjected to serial dilutions ranging from 50 ng– 25 pg. Std. RNA-seq libraries were prepared from 50 ng of mRNA derived from SFM and AA100 samples. Sequencing libraries were prepared from serial dilutions (1 ng, 100 pg, 50 pg and 25 pg) of mRNA using Smart-seq, DP-seq and CEL-seq. All sequencing libraries were prepared with two technical replicates where same mRNA source was used and the library preparation steps were replicated. Salient details of all the methods are shown.
